Caption: RAGE and its role in CNS diseases. Schematic of RAGE signal transduction and its role in CNS diseases. The presence of RAGE has been detected in many nervous system disorders (1) RAGE on the surface of microglia acts as a receptor for the Ca2+-binding protein S100A8/A9 to activate NF-kB via the JNK/ERK pathway to enhance the production of inflammatory cytokines, such as TNF, IL-6, and IL-1β. Neuroinflammatory diseases of the CNS are characterized by the presence of inflammatory infiltrates in the brain and/or spinal cord parenchyma; simultaneously, the S100B-RAGE interaction may enhance the axonal demyelination in neuroinflammatory disorders such as ALS, Alzheimer’s disease, Parkinson’s disease, schizophrenia, and depression. Not only microglia, but also astrocytes may produce excessive AGEs. (2) Evidence suggests that these astrocyte-secreted AGEs act in a paracrine manner to activate microglial RAGE. AGE-RAGE interaction may impact NF-kB via the JNK/ERK pathway and enhance the production of inflammatory cytokines resulting in demyelination. (3) HMGB1, another ligand of RAGE, may be involved in ROS sensing by huntingtin and its nuclear transport. (4) Moreover, RAGE plays a critical role in transport of the hormone oxytocin that is important for physiological behaviors like maternal bonding. Overall, RAGE may participate in a large number of neurodegenerative and mental health conditions.
Paper: Role of RAGE in the Pathogenesis of Neurological Disorders. Judyta Juranek, et al. Neurosci Bull. 2022 Oct;38(10):1248-1262. PMC9554177, F5
Pathway figure: RAGE in the Pathogenesis of Neurological Disorders
